A KEGG ortholog group

Reactions catalysed:
N-Acetyl-alpha-neuraminate <=> N-Acetyl-beta-neuraminate (R09797)
N-Acetyl-alpha-neuraminate <=> Aceneuramate (R12769)
Aceneuramate <=> N-Acetyl-beta-neuraminate (R12770)

Functional classification:
KEGG Orthology (KO) > Not Included in Pathway or Brite > Unclassified: metabolism > Enzymes with EC numbers
Enzymes > 5. Isomerases > 5.1  Racemases and epimerases > 5.1.3  Acting on carbohydrates and derivatives > 5.1.3.24  this ortholog

Name of this ortholog: N-acetylneuraminate epimerase
KEGG ortholog K17948
Symbol: nanM
EC: 5.1.3.24

Genes in model organisms:
Escherichia coli K-12 MG1655: nanM

Cross-references:
COG: COG3055

References:
Severi E et al. Sialic acid mutarotation is catalyzed by the Escherichia coli beta-propeller protein YjhT. J Biol Chem 283:4841-9 (2008) PMID:18063573
